Pathway figure: Distribution of asymmetrically regulated genes at various levels of Gene Ontology (GO) categories
Paper: SOCIAL DEFEAT, A PARADIGM OF DEPRESSION IN RATS THAT ELICITS 22-kHz VOCALIZATIONS, PREFERENTIALLY ACTIVATES THE CHOLINERGIC SIGNALING PATHWAY IN THE PERIAQUEDUCTAL GRAY. Roger A. Kroes, et al. Behav Brain Res. ;182(2):290-300. PMC1993356, F2

Caption: Distribution of asymmetrically regulated genes at various levels of Gene Ontology (GO) categories. The genes identified in this study were imported into the GoMiner program to generate directed acylic graphs (DAG) for the biological processes and molecular functions represented by the changes and were based on current annotations in the GO database. Each node of the DAG represents one GO category at various levels, and the relative size of the node is indicative of the number of genes in each category. The thirty two genes differentially expressed in dominant vs. submissive PAG (panels A, B) were used as queries and loaded into GoMiner to classify these genes into each GO category. The distribution of these genes is represented by a different color at each node. The color of the node indicates enrichment (red), depletion (blue) or no change (gray) of the genes compared with the distribution over all identified genes at that level. Several critical GO categories are labeled. The actual nodes contained in each pathway are depicted in the shaded yellow boxes. The individual statistically significant differentially expressed genes within each pathway are denoted within the shaded blue boxes. For each pathway, the fold enrichment with the statistical significance of the enrichment for each category is shown below.
